Galactocerebrosidase (gene GALC, UniProt P54803, HMDBP00315, locus 14q31); also called GALCERase, Galactocerebroside beta-galactosidase, Galactosylceramidase, Galactosylceramide beta-galactosidase

Organism: Homo sapiens
Type: enzyme
EC: 3.2.1.46
Location: Lysosome
General function: Involved in galactosylceramidase activity
Specific function: Hydrolyzes the galactose ester bonds of galactosylceramide, galactosylsphingosine, lactosylceramide, and monogalactosyldiglyceride. Enzyme with very low activity responsible for the lysosomal catabolism of galactosylceramide, a major lipid in myelin, kidney and epithelial cells of small intestine and colon.
Domains: Glyco_hydro_59 (PF02057)

Reactions
D-galactosyl-N-acylsphingosine + Water = beta-D-Galactose + N-acylsphingosine (experimental data)
Galactosylceramide + Water = beta-D-Galactose + N-Acylsphingosine (experimental data; R03617)

Associated metabolites
3-O-Sulfogalactosylceramide (d18:1/24:0); Galactosylceramide (d18:1/16:0); Galactosylceramide (d18:1/18:0); Galactosylceramide (d18:1/20:0); Galactosylceramide (d18:1/22:0); Galactosylceramide (d18:1/24:1(15Z)); Galactosylceramide (d18:1/26:1(17Z)); Galactosylceramide (d18:1/18:1(9Z)); D-Galactose; Water; Cer(d18:1/12:0); Cer(d18:1/18:1(9Z)); Cer(d18:1/16:0); Cer(d18:1/18:0); Cer(d18:1/20:0); Cer(d18:1/22:0); Cer(d18:1/24:1(15Z)); Cer(d18:1/26:0); Cer(d18:1/24:0); Cer(d18:1/25:0); Galactosylsphingosine; 3-O-Sulfogalactosylceramide (d18:1/12:0); 3-O-Sulfogalactosylceramide (d18:1/14:0); 3-O-Sulfogalactosylceramide (d18:1/16:0); 3-O-Sulfogalactosylceramide (d18:1/18:0); 3-O-Sulfogalactosylceramide (d18:1/20:0); 3-O-Sulfogalactosylceramide (d18:1/22:0); 3-O-Sulfogalactosylceramide (d18:1/18:1(9Z)); 3-O-Sulfogalactosylceramide (d18:1/24:1(15Z)); 3-O-Sulfogalactosylceramide (d18:1/26:1(17Z)); Galactosylceramide (d18:1/12:0); Galactosylceramide (d18:1/14:0); Galabiosylceramide (d18:1/9Z-18:1); Galabiosylceramide (d18:1/16:0); Galabiosylceramide (d18:1/18:0); Galabiosylceramide (d18:1/20:0); Galabiosylceramide (d18:1/22:0); Galabiosylceramide (d18:1/24:1(15Z)); Galabiosylceramide (d18:1/26:1(17Z)); Galabiosylceramide (d18:1/26:0); Galabiosylceramide (d18:1/24:0); Galabiosylceramide (d18:1/25:0); LacCer(d18:1/12:0); LacCer(d18:1/24:1(15Z)); LacCer(d18:1/26:1(17Z)); LacCer(d18:1/26:0); LacCer(d18:1/25:0); Trihexosylceramide (d18:1/12:0); Trihexosylceramide (d18:1/9Z-18:1); Trihexosylceramide (d18:1/16:0); Trihexosylceramide (d18:1/18:0); Trihexosylceramide (d18:1/20:0); Trihexosylceramide (d18:1/22:0); Trihexosylceramide (d18:1/24:1(15Z)); Trihexosylceramide (d18:1/26:1(17Z)); Trihexosylceramide (d18:1/24:0); Trihexosylceramide (d18:1/25:0); Tetrahexosylceramide (d18:1/12:0); Tetrahexosylceramide (d18:1/9Z-18:1); Tetrahexosylceramide (d18:1/16:0); Tetrahexosylceramide (d18:1/18:0); Tetrahexosylceramide (d18:1/20:0); Tetrahexosylceramide (d18:1/22:0); Tetrahexosylceramide (d18:1/24:1(15Z)); Tetrahexosylceramide (d18:1/26:1(17Z)); Tetrahexosylceramide (d18:1/26:0); Tetrahexosylceramide (d18:1/24:0); Tetrahexosylceramide (d18:1/25:0); GlcCer(d18:1/12:0); GlcCer(d18:1/9Z-18:1); GlcCer(d18:1/16:0); GlcCer(d18:1/18:0); GlcCer(d18:1/20:0); GlcCer(d18:1/22:0); GlcCer(d18:1/24:1(15Z)); GlcCer(d18:1/26:1(17Z)); GlcCer(d18:1/26:0); GlcCer(d18:1/24:0); GlcCer(d18:1/25:0); LacCer(d18:1/16:0); Dihydroceramide; Cer(t18:0/16:0); LacCer(d18:1/18:0); Lactosyceramide (d18:1/18:1(9Z)); LacCer(d18:1/22:0); LacCer(d18:1/24:0); Inositol-P-ceramide; Mannosyl-diinositol-phosphorylceramide; Mannosyl-inositol-phosphorylceramide; Cer(d18:1/23:0); Cer(d18:0/12:0); Cer(d18:0/14:0); Cer(d18:0/16:0); Cer(d18:0/18:0); Cer(d18:0/18:1(11Z)); Cer(d18:0/18:1(9Z)); Cer(d18:0/20:0); Cer(d18:0/22:0); Cer(d18:0/22:1(13Z)); Cer(d18:0/23:0); Cer(d18:0/24:0); Cer(d18:0/24:1(15Z)); Cer(d18:0/25:0); Cer(d18:0/26:0); Cer(d18:0/26:1(17Z)); Cer(d18:1/14:0); Cer(d18:1/18:1(11Z)); Cer(d18:1/22:1(13Z)); beta-D-Galactose

Pathways
Fabry disease (SMP00525); Gaucher Disease (SMP00349); Globoid Cell Leukodystrophy (SMP00348); Krabbe disease (SMP00526); Lysosome (map04142); Metachromatic Leukodystrophy (MLD) (SMP00347); sphingolipid metabolism; Starch and sucrose metabolism (map00500)

Gene Ontology
Biological process: carbohydrate metabolic process; phospholipid metabolic process; small molecule metabolic process; glycosphingolipid metabolic process; galactosylceramide catabolic process
Cellular component: mitochondrion; lysosomal lumen
Function: cation binding; galactosylceramidase activity; ion binding; binding; catalytic activity; hydrolase activity; hydrolase activity, hydrolyzing o-glycosyl compounds; hydrolase activity, acting on glycosyl bonds
Molecular function: galactosylceramidase activity; cation binding
Process: membrane lipid metabolic process; glycolipid metabolic process; glycosylceramide metabolic process; galactosylceramide metabolic process; galactosylceramide catabolic process; metabolic process; primary metabolic process; carbohydrate metabolic process; cellular lipid metabolic process; lipid metabolic process

References
PMID 14702039, PMID 15489334, PMID 12508121, PMID 7601472, PMID 9434153, PMID 8281145, PMID 8297359, PMID 8399327, PMID 9338580, PMID 10833326, PMID 7581365, PMID 8595408, PMID 8940268, PMID 8786069, PMID 9272171, PMID 10477434, PMID 10234611